Sarcosine degradation in Homo sapiens (Human)

Class: Amine and polyamine degradation

Sub-pathway: formaldehyde and glycine from sarcosine
Step 1 of 1: Sarcosine dehydrogenase, mitochondrial, gene SARDH, UniProt Q9UL12, EC 1.5.8.3
  (6S)-5,6,7,8-tetrahydrofolyl-(gamma-L-Glu)(n) + sarcosine + oxidized [electron-transfer flavoprotein] + H(+) => (6R)-5,10-methylenetetrahydrofolyl-(gamma-L-Glu)(n) + reduced [electron-transfer flavoprotein] + glycine [RHEA:19793]
  Cofactors: FAD
  Location: Mitochondrion matrix
  Evidence for the pathway: by similarity
